Caption: Metabolic reconstruction of BiG. Dots next to each connecting line (arrows) represent genes involved with that pathway; filled dots represent intact genes that are present, and open dots represent missing genes. Amino acids are in solid boxes, and vitamins and cofactors are in dashed boxes; ovals represent membrane transporters, with their putative targets listed next to them outside the cell. T1SS, type 1 secretion system; T5SS, type 5 secretion system; T6SS, type 6 secretion system; TAT, twin-arginine translocation pathway; SEC, SEC system; NDHI, NADH dehydrogenase 1; ATPase, F-type ATPase; NDHII, NADH dehydrogenase 2; NAR, respiratory nitrate reductase A; FDN, formate dehydrogenase N; cyt bd, cytochrome bd complex; cyt o, cytochrome o complex; FRD, fumarate reductase.
Paper: Genomic Features of a Bumble Bee Symbiont Reflect Its Host Environment. Vincent G. Martinson, et al. Appl Environ Microbiol. 2014 Jul;80(13):3793-3803. PMC4054214, FIG 3
Pathway figure: Metabolic reconstruction of BiG
